Regulon: Cg0646 regulon
Species: Corynebacterium efficiens YS-314
Database: RegPrecise 3
Regulator family: IclR
Regulator locus tag: CE0563
Regulog: Cg0646 - Corynebacteriaceae
Regulator type: Transcription factor
Size: 8 genes in 1 operons
Method: comparative genomics reconstruction; positions are relative to the first gene's start codon

Regulated operons:
Operon cytP-ppsB-ppsA-fabG2-fdxB-thcD-cg0638-betB
  Site: GATTCCACTGAGTGGAAAT at -98 (score 6.9)
  cytP (CE0562): putative cytochrome P450 hydroxylase
  ppsB (CE0561): Putative phosphoenolpyruvate synthase/pyruvate phosphate dikinase, N-terminal domain
  ppsA (CE0560): Putative phosphoenolpyruvate synthase/pyruvate phosphate dikinase, C-terminal domain
  fabG2 (CE0559): putative 3-oxoacyl -[acyl-carrier protein] reductase
  fdxB (CE0558): Ferredoxin, 2Fe-2S
  thcD (CE0557): putative rubredoxin reductase
  cg0638 (CE0556): hypothetical protein
  betB (CE0555): putative betaine aldehyde dehydrogenase (BADH) oxidoreductase
